Cadaverine <=> Lupanine
KEGG reaction R08421

Equation
Cadaverine <=> Lupanine

Compounds
Cadaverine (C01672, C5H14N2)
Lupanine (C10772, C15H24N2O)

Substrate-product pairs
Cadaverine / Lupanine (RC02192)

Comment
multi-step reaction
incomplete reaction
